MNXR172092: reaction in the MetaNetX namespace

Reaction: N-Acetyl-alpha-D-glucosaminyl L-malate + UDP = UDP-N-acetyl-alpha-D-glucosamine + (S)-malate
Not balanced or not checked.
Compounds:
- N-Acetyl-alpha-D-glucosaminyl L-malate (MNXM1099632; sabiorkM:29955)
- UDP (MNXM1102128; chebi:58223), C9H11N2O12P2, charge -3, SMILES O=C1C=CN([C@@H]2O[C@H](COP(=O)([O-])OP(=O)([O-])[O-])[C@@H](O)[C@H]2O)C(=O)N1
- UDP-N-acetyl-alpha-D-glucosamine (MNXM1104529; chebi:57705), C17H25N3O17P2, charge -2, SMILES CC(=O)N[C@H]1[C@@H](OP(=O)([O-])OP(=O)([O-])OC[C@H]2O[C@@H](N3C=CC(=O)NC3=O)[C@H](O)[C@@H]2O)O[C@H](CO)[C@@H](O)[C@@H]1O
- (S)-malate (MNXM1107192; chebi:15589), C4H4O5, charge -2, SMILES O=C([O-])C[C@H](O)C(=O)[O-]
EC numbers: 2.4.1

The same reaction in each source database:
- SABIO-RK 14194: L-Malate + UDP-N-acetyl-D-glucosamine = UDP + N-Acetyl-alpha-D-glucosaminyl L-malate
